Glycerophospholipid metabolism in Methanosphaera stadtmanae (strain ATCC 43021 / DSM 3091 / JCM 11832 / MCB-3)

Class: Membrane lipid metabolism

Member: Digeranylgeranylglyceryl phosphate synthase, gene Msp_0634, UniProt Q2NGM1, EC 2.5.1.42
  sn-3-O-(geranylgeranyl)glycerol 1-phosphate + (2E,6E,10E)-geranylgeranyl diphosphate = 2,3-bis-O-(geranylgeranyl)-sn-glycerol 1-phosphate + diphosphate [RHEA:18109]
  Cofactors: Mg(2+)
  Location: Cell membrane; Multi-pass membrane protein
  Function: Prenyltransferase that catalyzes the transfer of the geranylgeranyl moiety of geranylgeranyl diphosphate (GGPP) to the C2 hydroxyl of (S)-3-O-geranylgeranylglyceryl phosphate (GGGP). This reaction is the second ether-bond-formation step in the biosynthesis of archaeal membrane lipids.
  Evidence for the pathway: by sequence model
Member: Digeranylgeranylglycerophospholipid reductase 1, gene Msp_0874, UniProt Q2NFZ1, EC 1.3.-.-
  a 2,3-bis-O-(geranylgeranyl)-sn-glycerol 1-phospholipid + 8 AH2 => a 2,3-bis-O-phytanyl-sn-glycerol 1-phospholipid + 8 A [RHEA:64376]
  2,3-bis-O-(geranylgeranyl)-sn-glycerol 1-phosphate + 8 AH2 => 2,3-bis-O-(phytanyl)-sn-glycerol 1-phosphate + 8 A [RHEA:64368]
  CDP-2,3-bis-O-(geranylgeranyl)-sn-glycerol + 8 AH2 => CDP-2,3-bis-O-(phytanyl)-sn-glycerol + 8 A [RHEA:84207]
  archaetidylserine + 8 AH2 => 2,3-bis-O-phytanyl-sn-glycero-3-phospho-L-serine + 8 A [RHEA:84215]
  Cofactors: FAD
  Evidence for the pathway: by sequence model
Member: Digeranylgeranylglycerophospholipid reductase 2, gene Msp_1062, UniProt Q2NFF7, EC 1.3.-.-
  a 2,3-bis-O-(geranylgeranyl)-sn-glycerol 1-phospholipid + 8 AH2 => a 2,3-bis-O-phytanyl-sn-glycerol 1-phospholipid + 8 A [RHEA:64376]
  2,3-bis-O-(geranylgeranyl)-sn-glycerol 1-phosphate + 8 AH2 => 2,3-bis-O-(phytanyl)-sn-glycerol 1-phosphate + 8 A [RHEA:64368]
  CDP-2,3-bis-O-(geranylgeranyl)-sn-glycerol + 8 AH2 => CDP-2,3-bis-O-(phytanyl)-sn-glycerol + 8 A [RHEA:84207]
  archaetidylserine + 8 AH2 => 2,3-bis-O-phytanyl-sn-glycero-3-phospho-L-serine + 8 A [RHEA:84215]
  Cofactors: FAD
  Function: Is involved in the reduction of 2,3-digeranylgeranylglycerophospholipids (unsaturated archaeols) into 2,3-diphytanylglycerophospholipids (saturated archaeols) in the biosynthesis of archaeal membrane lipids. Catalyzes the formation of archaetidic acid (2,3-di-O-phytanyl-sn-glyceryl phosphate) from 2,3-di-O-geranylgeranylglyceryl phosphate (DGGGP) via the hydrogenation of each double bond of the isoprenoid chains. Is also probably able to reduce double bonds of geranyl groups in CDP-2,3-bis-O-(geranylgeranyl)-sn-glycerol and archaetidylserine, thus acting at various stages in the biosynthesis of archaeal membrane lipids.
  Evidence for the pathway: by sequence model
Member: Geranylgeranylglyceryl phosphate synthase, gene Msp_1291, UniProt Q2NET5, EC 2.5.1.41
  sn-glycerol 1-phosphate + (2E,6E,10E)-geranylgeranyl diphosphate = sn-3-O-(geranylgeranyl)glycerol 1-phosphate + diphosphate [RHEA:23404]
  Cofactors: Mg(2+)
  Location: Cytoplasm
  Evidence for the pathway: by sequence model
Member: Digeranylgeranylglycerophospholipid reductase 3, gene Msp_1307, UniProt Q2NER9, EC 1.3.-.-
  a 2,3-bis-O-(geranylgeranyl)-sn-glycerol 1-phospholipid + 8 AH2 => a 2,3-bis-O-phytanyl-sn-glycerol 1-phospholipid + 8 A [RHEA:64376]
  2,3-bis-O-(geranylgeranyl)-sn-glycerol 1-phosphate + 8 AH2 => 2,3-bis-O-(phytanyl)-sn-glycerol 1-phosphate + 8 A [RHEA:64368]
  CDP-2,3-bis-O-(geranylgeranyl)-sn-glycerol + 8 AH2 => CDP-2,3-bis-O-(phytanyl)-sn-glycerol + 8 A [RHEA:84207]
  archaetidylserine + 8 AH2 => 2,3-bis-O-phytanyl-sn-glycero-3-phospho-L-serine + 8 A [RHEA:84215]
  Cofactors: FAD
  Evidence for the pathway: by sequence model
Member: CDP-archaeol synthase, gene carS (Msp_0385), UniProt Q2NHB7, EC 2.7.7.67
  2,3-bis-O-(geranylgeranyl)-sn-glycerol 1-phosphate + CTP + H(+) = CDP-2,3-bis-O-(geranylgeranyl)-sn-glycerol + diphosphate [RHEA:25690]
  Cofactors: Mg(2+)
  Location: Cell membrane; Multi-pass membrane protein
  Evidence for the pathway: by sequence model
Member: Glycerol-1-phosphate dehydrogenase [NAD(P)+], gene egsA (Msp_0997), UniProt Q2NFL8, EC 1.1.1.261
  sn-glycerol 1-phosphate + NAD(+) = dihydroxyacetone phosphate + NADH + H(+) [RHEA:21412]
  sn-glycerol 1-phosphate + NADP(+) = dihydroxyacetone phosphate + NADPH + H(+) [RHEA:21416]
  Cofactors: Zn(2+)
  Location: Cytoplasm
  Evidence for the pathway: by sequence model
